Reaction: UTP:monosaccharide-1-phosphate uridylyltransferase
KEGG reaction R08845

Equation:
UTP + alpha-D-Aldose 1-phosphate <=> Diphosphate + UDP-sugar

Compounds:
* Diphosphate (C00013, H4P2O7)
* UTP (C00075, C9H15N2O15P3)
* alpha-D-Aldose 1-phosphate (C00991)
* UDP-sugar (C05227)

Enzymes:
* UTP-monosaccharide-1-phosphate uridylyltransferase (EC 2.7.7.64)

Orthologs:
* UDP-sugar pyrophosphorylase (USP, K12447): Arabidopsis USP

Comment:
* UDP-sugar pyrophosphorylase

Cross-references:
* RHEA: 13208
